Pathway: peptidoglycan recycling
Organism: Salmonella agona (strain SL483)

Class: Cell wall biogenesis

Member: Anhydro-N-acetylmuramic acid kinase, gene anmK (SeAg_B1728), UniProt B5F6K1, EC 2.7.1.170
  1,6-anhydro-N-acetyl-beta-muramate + ATP + H2O = N-acetyl-D-muramate 6-phosphate + ADP + H(+) [RHEA:24952]
  Evidence for the pathway: by sequence model
Member: N-acetylmuramic acid 6-phosphate etherase, gene murQ (SeAg_B2733), UniProt B5F1F1, EC 4.2.1.126
  N-acetyl-D-muramate 6-phosphate + H2O = N-acetyl-D-glucosamine 6-phosphate + (R)-lactate [RHEA:26410]
  Evidence for the pathway: by sequence model
Member: N-acetyl-D-glucosamine kinase, gene nagK (SeAg_B1964), UniProt B5F8D3, EC 2.7.1.59
  N-acetyl-D-glucosamine + ATP = N-acetyl-D-glucosamine 6-phosphate + ADP + H(+) [RHEA:17417]
  Evidence for the pathway: by sequence model
Member: Beta-hexosaminidase, gene nagZ (SeAg_B1976), UniProt B5F8E5, EC 3.2.1.52
  Hydrolysis of terminal non-reducing N-acetyl-D-hexosamine residues in N-acetyl-beta-D-hexosaminides.
  Location: Cytoplasm
  Evidence for the pathway: by sequence model
